Candidate Homo sapiens genes, from OCR of the figure and alias matching: MTOR, SPNS2, SORL1

Caption: Scheme summarizing the effects of SGPL1 ablation in MEFs. In the absence of SGPL1, accumulated S1P is secreted by the cells []. By binding to S1PR1–3, it elicits signaling cascades that promote increased expression of proteins involved in glucose uptake and breakdown via aerobic glycolysis. This and the high energy state of the cells promote activation of Akt/mTOR pathway leading to decreased autophagy. Shown are the sites affected by the S1PR antagonists VPC and JTE as well as the Akt inhibitor AktIn and the mTOR inhibitor rapamycin. See text for further explanations. ABC, ATP‐binding cassette transporters; HIF‐1, hypoxia‐inducible factor 1; p‐Akt, phospho‐Akt; p‐mTOR, phospho‐mTOR; Spns2, spinster 2.
Paper: Sphingosine‐1‐phosphate‐lyase deficiency affects glucose metabolism in a way that abets oncogenesis. Sumaiya Y. Afsar, et al. Mol Oncol. 2022 Oct;16(20):3642-3653. PMC9580888, F4
Pathway figure: Sphingosine‐1‐phosphate‐lyase deficiency affects glucose metabolism in a way that abets oncogenesis
